Whrn
GO-CAM causal activity model. Organism: Mus musculus.

Activities:
1. activity of Whrn [mutant phenotype: PMID 27117407]
   occurs in: cellular_component [PMID 27117407]
   is causally upstream of or within sensory perception of sound [mutant phenotype: PMID 27117407]; auditory receptor cell stereocilium organization [mutant phenotype: PMID 27117407]

2. activity of Whrn [immunolocalization: PMID 27117407]
   occurs in: auditory hair cell [PMID 27117407]; stereocilia coupling link [PMID 27117407]

3. activity of Whrn [immunolocalization: PMID 27117407]
   occurs in: stereocilium tip [PMID 27117407]; auditory hair cell [PMID 27117407]

4. activity of Eps8 [immunolocalization: PMID 27117407]
   occurs in: stereocilium [PMID 27117407]

Gene products: Eps8, Whrn